probable transcriptional regulator (PA2354)

Organism: Pseudomonas aeruginosa PAO1
Location: Cytoplasmic
General function: regulation of transcription, DNA-templated
Specific function: transcription factor binding, DNA binding, ATP binding